Caption: Schematic representation of the interconversion of complexes observed and the intermediates characterised. Starting with the (Hsp90)2(Hop)1(Hsp70)1 complex, introduction of the immunophilins (FKBP51/52) leads to parallel reaction pathways in which the immunophilins are interchangeable and not required for the formation of these early complexes. Similarly three corresponding client-transfer complexes are formed when a second copy of Hsp70 and the GR client enter the reaction cycle. Interesting differences are observed when p23 is added to the client-transfer complex in the absence of the immunophilin or with FKBP51, two copies of p23 are incorporated with concomitant loss of Hsp70 and Hop. By contrast no stable complex with two p23 subunits is observed in the presence of FKBP52; expulsion of Hsp70, Hop and p23 occur with a low population of a complex incorporating only one p23 subunit. This central pathway leads to formation of the productive nuclear transfer complex, which is highly dynamic and primed for interaction with dynactin.
Paper: The interchange of immunophilins leads to parallel pathways and different intermediates in the assembly of Hsp90 glucocorticoid receptor complexes. Ima-obong Ebong, et al. Cell Discov. 2016;2:16002. PMC4849472, F6
Pathway figure: Schematic representation of the interconversion of complexes observed and the intermediates characterised
